An enzyme

[Reaction]
  cis-1,2-dihydroxy-1,2-dihydrodibenzothiophene + NAD+ = 1,2-dihydroxydibenzothiophene + NADH + H+

[Reactions in KEGG]
  cis-1,2-Dihydroxy-1,2-dihydrodibenzothiophene + NAD+ <=> 1,2-Dihydroxydibenzothiophene + NADH + H+ (R05310)

[Substrates]
  cis-1,2-dihydroxy-1,2-dihydrodibenzothiophene; NAD+

[Products]
  1,2-dihydroxydibenzothiophene; NADH; H+

The enzyme described above: dibenzothiophene dihydrodiol dehydrogenase
EC 1.3.1.60
Class: Oxidoreductases > Acting on the CH-CH group of donors > With NAD+ or NADP+ as acceptor
Systematic name: cis-1,2-dihydroxy-1,2-dihydrodibenzothiophene:NAD+ oxidoreductase

[Comment]
  Involved in the dibenzothiophene degradation pathway in bacteria.

[Orthologs]
  cis-1,2-dihydro-1,2-dihydroxynaphthalene/dibenzothiophene dihydrodiol dehydrogenase (nahB, doxE, K14582)

[History]
  EC 1.3.1.60 created 2000

[References]
  Laborde AL and Gibson DT. Metabolism of dibenzothiophene by a Beijerinckia species. Appl Environ Microbiol 34:783-90 (1977) PMID:596875
  Denome SA et al. Metabolism of dibenzothiophene and naphthalene in Pseudomonas strains: complete DNA sequence of an upper naphthalene catabolic pathway. J Bacteriol 175:6890-901 (1993) PMID:8226631
